Organism: Aeromonas hydrophila subsp. hydrophila (strain ATCC 7966 / DSM 30187 / BCRC 13018 / CCUG 14551 / JCM 1027 / KCTC 2358 / NCIMB 9240 / NCTC 8049)

Sub-pathway: 7,8-dihydroneopterin triphosphate from GTP
Step 1 of 1: GTP cyclohydrolase 1, gene folE (AHA_1601), UniProt A0KIN6, EC 3.5.4.16
  GTP + H2O = 7,8-dihydroneopterin 3'-triphosphate + formate + H(+) [RHEA:17473]
  Evidence for the pathway: by sequence model

Pathway: 7,8-dihydroneopterin triphosphate biosynthesis (cofactor biosynthesis) in Aeromonas hydrophila subsp. hydrophila (strain ATCC 7966 / DSM 30187 / BCRC 13018 / CCUG 14551 / JCM 1027 / KCTC 2358 / NCIMB 9240 / NCTC 8049).
